The two main pathways for metabolism of estrogens are 16Alpha-hydroxylation and 2-hydroxylation
Urinary estrogen metabolites and prostate cancer risk: a pilot study. Ourania Kosti, et al. Prostate. ;71(5):507-516. PMC3037420, Figure 1

The two main pathways for metabolism of estrogens are 16α-hydroxylation and 2-hydroxylation. The major estrogen metabolites excreted in urine are the parent estrone (E1) and 17β-estradiol (E2), 2-hydroxy products [2-hydroxyesterone (2-OHE1), 2-hydroxyestradiol (2-OHE2), 2-methoxyesterone (2-MeOE1)] and 16α-hydroxy products [estriol (E3) and 16α-hydroxyestrone (16α-OHE1)] [] (). The 16α-metabolites are considered the dominant biologically active metabolites, while the 2-OHE1 is less estrogenic. The ratio of 2-OHE1/16α-OHE1 has been linked to reduced risk of breast cancer []. In a recent prostate cancer study, participants with elevated urinary 2-OHE1/16α-OHE1 ratio (highest tertile) had a 40% non-significant reduction in prostate cancer risk when subjects with a prostate-specific antigen (PSA) value higher than 4 ng/ml were excluded from the control group []. PSA concentrations are closely related to advanced age and prostate size [] and larger prostate size also correlates with estrogen concentrations []. A later case-control study, with a wider estrogen metabolite profile of only 14 prostate cancer cases, did not find differences in the concentration of estrogen metabolites but suggested that the oxidative pathway that leads to DNA adduct formation is more active in the prostate cancer group than in the control group [].

Candidate Homo sapiens genes, from OCR of the figure and alias matching: ATP6AP1, PFDN6
